MNXR114308: (11Z)-hexadec-11-enoyl-CoA,reduced acceptor:oxygen 10,13-allylic oxidase (10E,12E-forming)

Reaction: Reduced acceptor (MNXM1102419) + (11Z)-hexadecenoyl-CoA (MNXM146245) + O2 (MNXM735438) = (10E,12Z)-Hexadeca-10,12-dienoyl-CoA (MNXM163937) + Acceptor (MNXM8975) + 2 H2O (WATER)
Not balanced or not checked.
EC numbers: 1.14.19.15 ((11Z)-hexadec-11-enoyl-CoA conjugase)

The same reaction in each source database:
- KEGG R11004 ((11Z)-hexadec-11-enoyl-CoA,reduced acceptor:oxygen 10,13-allylic oxidase (10E,12E-forming)): (11Z)-Hexadec-11-enoyl-CoA + Reduced acceptor + Oxygen <=> (10E,12Z)-Hexadeca-10,12-dienoyl-CoA + Acceptor + 2 H2O
